isobutyl alcohol (part 2 of 4)
Homo sapiens, Comparative Toxicogenomics Database, MeSH C040507

- [[Gasoline co-treated with isobutyl alcohol] results in increased abundance of [Particulate Matter co-treated with Polycyclic Aromatic Hydrocarbons]] which results in decreased expression of DNAAF10 mRNA (PMID 29432896)
- [[Gasoline co-treated with isobutyl alcohol] results in increased abundance of [Particulate Matter co-treated with Polycyclic Aromatic Hydrocarbons]] which results in decreased expression of DNAJA1 mRNA (PMID 29432896)
- [[Gasoline co-treated with isobutyl alcohol] results in increased abundance of [Particulate Matter co-treated with Polycyclic Aromatic Hydrocarbons]] which results in decreased expression of DNAJB6 mRNA (PMID 29432896)
- [[Gasoline co-treated with isobutyl alcohol] results in increased abundance of [Particulate Matter co-treated with Polycyclic Aromatic Hydrocarbons]] which results in decreased expression of DNASE1L1 mRNA (PMID 29432896)
- [[Gasoline co-treated with isobutyl alcohol] results in increased abundance of [Particulate Matter co-treated with Polycyclic Aromatic Hydrocarbons]] which results in decreased expression of EBP mRNA (PMID 29432896)
- [[Gasoline co-treated with isobutyl alcohol] results in increased abundance of [Particulate Matter co-treated with Polycyclic Aromatic Hydrocarbons]] which results in increased expression of EEF1D mRNA (PMID 29432896)
- [[Gasoline co-treated with isobutyl alcohol] results in increased abundance of [Particulate Matter co-treated with Polycyclic Aromatic Hydrocarbons]] which results in increased expression of EFNB1 mRNA (PMID 29432896)
- [[Gasoline co-treated with isobutyl alcohol] results in increased abundance of [Particulate Matter co-treated with Polycyclic Aromatic Hydrocarbons]] which results in decreased expression of EFNB2 mRNA (PMID 29432896)
- [[Gasoline co-treated with isobutyl alcohol] results in increased abundance of [Particulate Matter co-treated with Polycyclic Aromatic Hydrocarbons]] which results in increased expression of EGR1 mRNA (PMID 29432896)
- [[Gasoline co-treated with isobutyl alcohol] results in increased abundance of [Particulate Matter co-treated with Polycyclic Aromatic Hydrocarbons]] which results in decreased expression of ELOVL6 mRNA (PMID 29432896)
- [[Gasoline co-treated with isobutyl alcohol] results in increased abundance of [Particulate Matter co-treated with Polycyclic Aromatic Hydrocarbons]] which results in decreased expression of ELP6 mRNA (PMID 29432896)
- [[Gasoline co-treated with isobutyl alcohol] results in increased abundance of [Particulate Matter co-treated with Polycyclic Aromatic Hydrocarbons]] which results in increased expression of ERH mRNA (PMID 29432896)
- [[Gasoline co-treated with isobutyl alcohol] results in increased abundance of [Particulate Matter co-treated with Polycyclic Aromatic Hydrocarbons]] which results in decreased expression of EXOC2 mRNA (PMID 29432896)
- [[Gasoline co-treated with isobutyl alcohol] results in increased abundance of [Particulate Matter co-treated with Polycyclic Aromatic Hydrocarbons]] which results in decreased expression of EXOSC2 mRNA (PMID 29432896)
- [[Gasoline co-treated with isobutyl alcohol] results in increased abundance of [Particulate Matter co-treated with Polycyclic Aromatic Hydrocarbons]] which results in decreased expression of EZR mRNA (PMID 29432896)
- [[Gasoline co-treated with isobutyl alcohol] results in increased abundance of [Particulate Matter co-treated with Polycyclic Aromatic Hydrocarbons]] which results in increased expression of F2RL1 mRNA (PMID 29432896)
- [[Gasoline co-treated with isobutyl alcohol] results in increased abundance of [Particulate Matter co-treated with Polycyclic Aromatic Hydrocarbons]] which results in increased expression of F3 mRNA (PMID 29432896)
- [[Gasoline co-treated with isobutyl alcohol] results in increased abundance of [Particulate Matter co-treated with Polycyclic Aromatic Hydrocarbons]] which results in decreased expression of FAM217B mRNA (PMID 29432896)
- [[Gasoline co-treated with isobutyl alcohol] results in increased abundance of [Particulate Matter co-treated with Polycyclic Aromatic Hydrocarbons]] which results in decreased expression of FAM46B mRNA (PMID 29432896)
- [[Gasoline co-treated with isobutyl alcohol] results in increased abundance of [Particulate Matter co-treated with Polycyclic Aromatic Hydrocarbons]] which results in decreased expression of FAM65B mRNA (PMID 29432896)
- [[Gasoline co-treated with isobutyl alcohol] results in increased abundance of [Particulate Matter co-treated with Polycyclic Aromatic Hydrocarbons]] which results in increased expression of FAM98A mRNA (PMID 29432896)
- [[Gasoline co-treated with isobutyl alcohol] results in increased abundance of [Particulate Matter co-treated with Polycyclic Aromatic Hydrocarbons]] which results in decreased expression of FANCE mRNA (PMID 29432896)
- [[Gasoline co-treated with isobutyl alcohol] results in increased abundance of [Particulate Matter co-treated with Polycyclic Aromatic Hydrocarbons]] which results in decreased expression of FANCL mRNA (PMID 29432896)
- [[Gasoline co-treated with isobutyl alcohol] results in increased abundance of [Particulate Matter co-treated with Polycyclic Aromatic Hydrocarbons]] which results in increased expression of FBXO2 mRNA (PMID 29432896)
- [[Gasoline co-treated with isobutyl alcohol] results in increased abundance of [Particulate Matter co-treated with Polycyclic Aromatic Hydrocarbons]] which results in increased expression of FBXW5 mRNA (PMID 29432896)
- [[Gasoline co-treated with isobutyl alcohol] results in increased abundance of [Particulate Matter co-treated with Polycyclic Aromatic Hydrocarbons]] which results in increased expression of FEZ1 mRNA (PMID 29432896)
- [[Gasoline co-treated with isobutyl alcohol] results in increased abundance of [Particulate Matter co-treated with Polycyclic Aromatic Hydrocarbons]] which results in increased expression of FGFR3 mRNA (PMID 29432896)
- [[Gasoline co-treated with isobutyl alcohol] results in increased abundance of [Particulate Matter co-treated with Polycyclic Aromatic Hydrocarbons]] which results in increased expression of FGL1 mRNA (PMID 29432896)
- [[Gasoline co-treated with isobutyl alcohol] results in increased abundance of [Particulate Matter co-treated with Polycyclic Aromatic Hydrocarbons]] which results in decreased expression of FNBP1 mRNA (PMID 29432896)
- [[Gasoline co-treated with isobutyl alcohol] results in increased abundance of [Particulate Matter co-treated with Polycyclic Aromatic Hydrocarbons]] which results in increased expression of FOS mRNA (PMID 29432896)
- [[Gasoline co-treated with isobutyl alcohol] results in increased abundance of [Particulate Matter co-treated with Polycyclic Aromatic Hydrocarbons]] which results in increased expression of FOSL1 mRNA (PMID 29432896)
- [[Gasoline co-treated with isobutyl alcohol] results in increased abundance of [Particulate Matter co-treated with Polycyclic Aromatic Hydrocarbons]] which results in decreased expression of FOXJ2 mRNA (PMID 29432896)
- [[Gasoline co-treated with isobutyl alcohol] results in increased abundance of [Particulate Matter co-treated with Polycyclic Aromatic Hydrocarbons]] which results in decreased expression of FOXO3 mRNA (PMID 29432896)
- [[Gasoline co-treated with isobutyl alcohol] results in increased abundance of [Particulate Matter co-treated with Polycyclic Aromatic Hydrocarbons]] which results in increased expression of FST mRNA (PMID 29432896)
- [[Gasoline co-treated with isobutyl alcohol] results in increased abundance of [Particulate Matter co-treated with Polycyclic Aromatic Hydrocarbons]] which results in increased expression of FTSJ1 mRNA (PMID 29432896)
- [[Gasoline co-treated with isobutyl alcohol] results in increased abundance of [Particulate Matter co-treated with Polycyclic Aromatic Hydrocarbons]] which results in increased expression of GADD45A mRNA (PMID 29432896)
- [[Gasoline co-treated with isobutyl alcohol] results in increased abundance of [Particulate Matter co-treated with Polycyclic Aromatic Hydrocarbons]] which results in decreased expression of GALNT11 mRNA (PMID 29432896)
- [[Gasoline co-treated with isobutyl alcohol] results in increased abundance of [Particulate Matter co-treated with Polycyclic Aromatic Hydrocarbons]] which results in increased expression of GBP1 mRNA (PMID 29432896)
- [[Gasoline co-treated with isobutyl alcohol] results in increased abundance of [Particulate Matter co-treated with Polycyclic Aromatic Hydrocarbons]] which results in increased expression of GJB2 mRNA (PMID 29432896)
- [[Gasoline co-treated with isobutyl alcohol] results in increased abundance of [Particulate Matter co-treated with Polycyclic Aromatic Hydrocarbons]] which results in increased expression of GLDC mRNA (PMID 29432896)
- [[Gasoline co-treated with isobutyl alcohol] results in increased abundance of [Particulate Matter co-treated with Polycyclic Aromatic Hydrocarbons]] which results in decreased expression of GLIPR2 mRNA (PMID 29432896)
- [[Gasoline co-treated with isobutyl alcohol] results in increased abundance of [Particulate Matter co-treated with Polycyclic Aromatic Hydrocarbons]] which results in decreased expression of GLIS3 mRNA (PMID 29432896)
- [[Gasoline co-treated with isobutyl alcohol] results in increased abundance of [Particulate Matter co-treated with Polycyclic Aromatic Hydrocarbons]] which results in decreased expression of GLMP mRNA (PMID 29432896)
- [[Gasoline co-treated with isobutyl alcohol] results in increased abundance of [Particulate Matter co-treated with Polycyclic Aromatic Hydrocarbons]] which results in decreased expression of GLRX mRNA (PMID 29432896)
- [[Gasoline co-treated with isobutyl alcohol] results in increased abundance of [Particulate Matter co-treated with Polycyclic Aromatic Hydrocarbons]] which results in decreased expression of GNG10 mRNA (PMID 29432896)
- [[Gasoline co-treated with isobutyl alcohol] results in increased abundance of [Particulate Matter co-treated with Polycyclic Aromatic Hydrocarbons]] which results in increased expression of GPC1 mRNA (PMID 29432896)
- [[Gasoline co-treated with isobutyl alcohol] results in increased abundance of [Particulate Matter co-treated with Polycyclic Aromatic Hydrocarbons]] which results in decreased expression of GPD1L mRNA (PMID 29432896)
- [[Gasoline co-treated with isobutyl alcohol] results in increased abundance of [Particulate Matter co-treated with Polycyclic Aromatic Hydrocarbons]] which results in decreased expression of GPR137 mRNA (PMID 29432896)
- [[Gasoline co-treated with isobutyl alcohol] results in increased abundance of [Particulate Matter co-treated with Polycyclic Aromatic Hydrocarbons]] which results in increased expression of GRPEL1 mRNA (PMID 29432896)
- [[Gasoline co-treated with isobutyl alcohol] results in increased abundance of [Particulate Matter co-treated with Polycyclic Aromatic Hydrocarbons]] which results in decreased expression of GTF2B mRNA (PMID 29432896)
- [[Gasoline co-treated with isobutyl alcohol] results in increased abundance of [Particulate Matter co-treated with Polycyclic Aromatic Hydrocarbons]] which results in decreased expression of GTF2F1 mRNA (PMID 29432896)
- [[Gasoline co-treated with isobutyl alcohol] results in increased abundance of [Particulate Matter co-treated with Polycyclic Aromatic Hydrocarbons]] which results in decreased expression of GTPBP4 mRNA (PMID 29432896)
- [[Gasoline co-treated with isobutyl alcohol] results in increased abundance of [Particulate Matter co-treated with Polycyclic Aromatic Hydrocarbons]] which results in decreased expression of GYPC mRNA (PMID 29432896)
- [[Gasoline co-treated with isobutyl alcohol] results in increased abundance of [Particulate Matter co-treated with Polycyclic Aromatic Hydrocarbons]] which results in decreased expression of H3P16 mRNA (PMID 29432896)
- [[Gasoline co-treated with isobutyl alcohol] results in increased abundance of [Particulate Matter co-treated with Polycyclic Aromatic Hydrocarbons]] which results in decreased expression of HIRIP3 mRNA (PMID 29432896)
- [[Gasoline co-treated with isobutyl alcohol] results in increased abundance of [Particulate Matter co-treated with Polycyclic Aromatic Hydrocarbons]] which results in decreased expression of HMGB1P10 mRNA (PMID 29432896)
- [[Gasoline co-treated with isobutyl alcohol] results in increased abundance of [Particulate Matter co-treated with Polycyclic Aromatic Hydrocarbons]] which results in decreased expression of HMGB3 mRNA (PMID 29432896)
- [[Gasoline co-treated with isobutyl alcohol] results in increased abundance of [Particulate Matter co-treated with Polycyclic Aromatic Hydrocarbons]] which results in decreased expression of HMGCR mRNA (PMID 29432896)
- [[Gasoline co-treated with isobutyl alcohol] results in increased abundance of [Particulate Matter co-treated with Polycyclic Aromatic Hydrocarbons]] which results in decreased expression of HMGCS1 mRNA (PMID 29432896)
- [[Gasoline co-treated with isobutyl alcohol] results in increased abundance of [Particulate Matter co-treated with Polycyclic Aromatic Hydrocarbons]] which results in increased expression of HNRNPA3 mRNA (PMID 29432896)
- [[Gasoline co-treated with isobutyl alcohol] results in increased abundance of [Particulate Matter co-treated with Polycyclic Aromatic Hydrocarbons]] which results in decreased expression of HNRNPK mRNA (PMID 29432896)
- [[Gasoline co-treated with isobutyl alcohol] results in increased abundance of [Particulate Matter co-treated with Polycyclic Aromatic Hydrocarbons]] which results in decreased expression of HOXB2 mRNA (PMID 29432896)
- [[Gasoline co-treated with isobutyl alcohol] results in increased abundance of [Particulate Matter co-treated with Polycyclic Aromatic Hydrocarbons]] which results in decreased expression of HPS6 mRNA (PMID 29432896)
- [[Gasoline co-treated with isobutyl alcohol] results in increased abundance of [Particulate Matter co-treated with Polycyclic Aromatic Hydrocarbons]] which results in decreased expression of HSD17B8 mRNA (PMID 29432896)
- [[Gasoline co-treated with isobutyl alcohol] results in increased abundance of [Particulate Matter co-treated with Polycyclic Aromatic Hydrocarbons]] which results in decreased expression of HSPA8 mRNA (PMID 29432896)
- [[Gasoline co-treated with isobutyl alcohol] results in increased abundance of [Particulate Matter co-treated with Polycyclic Aromatic Hydrocarbons]] which results in increased expression of HSPB1 mRNA (PMID 29432896)
- [[Gasoline co-treated with isobutyl alcohol] results in increased abundance of [Particulate Matter co-treated with Polycyclic Aromatic Hydrocarbons]] which results in increased expression of IL1B mRNA (PMID 29432896)
- [[Gasoline co-treated with isobutyl alcohol] results in increased abundance of [Particulate Matter co-treated with Polycyclic Aromatic Hydrocarbons]] which results in increased expression of IL24 mRNA (PMID 29432896)
- [[Gasoline co-treated with isobutyl alcohol] results in increased abundance of [Particulate Matter co-treated with Polycyclic Aromatic Hydrocarbons]] which results in decreased expression of INO80C mRNA (PMID 29432896)
- [[Gasoline co-treated with isobutyl alcohol] results in increased abundance of [Particulate Matter co-treated with Polycyclic Aromatic Hydrocarbons]] which results in decreased expression of INSIG1 mRNA (PMID 29432896)
- [[Gasoline co-treated with isobutyl alcohol] results in increased abundance of [Particulate Matter co-treated with Polycyclic Aromatic Hydrocarbons]] which results in increased expression of ITGB4 mRNA (PMID 29432896)
- [[Gasoline co-treated with isobutyl alcohol] results in increased abundance of [Particulate Matter co-treated with Polycyclic Aromatic Hydrocarbons]] which results in decreased expression of ITGB5 mRNA (PMID 29432896)
- [[Gasoline co-treated with isobutyl alcohol] results in increased abundance of [Particulate Matter co-treated with Polycyclic Aromatic Hydrocarbons]] which results in increased expression of JAG2 mRNA (PMID 29432896)
- [[Gasoline co-treated with isobutyl alcohol] results in increased abundance of [Particulate Matter co-treated with Polycyclic Aromatic Hydrocarbons]] which results in decreased expression of JMJD8 mRNA (PMID 29432896)
- [[Gasoline co-treated with isobutyl alcohol] results in increased abundance of [Particulate Matter co-treated with Polycyclic Aromatic Hydrocarbons]] which results in increased expression of JUP mRNA (PMID 29432896)
- [[Gasoline co-treated with isobutyl alcohol] results in increased abundance of [Particulate Matter co-treated with Polycyclic Aromatic Hydrocarbons]] which results in decreased expression of KAT8 mRNA (PMID 29432896)
- [[Gasoline co-treated with isobutyl alcohol] results in increased abundance of [Particulate Matter co-treated with Polycyclic Aromatic Hydrocarbons]] which results in decreased expression of KLF6 mRNA (PMID 29432896)
- [[Gasoline co-treated with isobutyl alcohol] results in increased abundance of [Particulate Matter co-treated with Polycyclic Aromatic Hydrocarbons]] which results in decreased expression of KNTC1 mRNA (PMID 29432896)
- [[Gasoline co-treated with isobutyl alcohol] results in increased abundance of [Particulate Matter co-treated with Polycyclic Aromatic Hydrocarbons]] which results in decreased expression of KRABD3 mRNA (PMID 29432896)
- [[Gasoline co-treated with isobutyl alcohol] results in increased abundance of [Particulate Matter co-treated with Polycyclic Aromatic Hydrocarbons]] which results in increased expression of KRT16 mRNA (PMID 29432896)
- [[Gasoline co-treated with isobutyl alcohol] results in increased abundance of [Particulate Matter co-treated with Polycyclic Aromatic Hydrocarbons]] which results in increased expression of KRT17P3 mRNA (PMID 29432896)
- [[Gasoline co-treated with isobutyl alcohol] results in increased abundance of [Particulate Matter co-treated with Polycyclic Aromatic Hydrocarbons]] which results in decreased expression of KRT18P31 mRNA (PMID 29432896)
- [[Gasoline co-treated with isobutyl alcohol] results in increased abundance of [Particulate Matter co-treated with Polycyclic Aromatic Hydrocarbons]] which results in increased expression of KRT5 mRNA (PMID 29432896)
- [[Gasoline co-treated with isobutyl alcohol] results in increased abundance of [Particulate Matter co-treated with Polycyclic Aromatic Hydrocarbons]] which results in increased expression of KRT6B mRNA (PMID 29432896)
- [[Gasoline co-treated with isobutyl alcohol] results in increased abundance of [Particulate Matter co-treated with Polycyclic Aromatic Hydrocarbons]] which results in increased expression of KRT6C mRNA (PMID 29432896)
- [[Gasoline co-treated with isobutyl alcohol] results in increased abundance of [Particulate Matter co-treated with Polycyclic Aromatic Hydrocarbons]] which results in decreased expression of KRTCAP2 mRNA (PMID 29432896)
- [[Gasoline co-treated with isobutyl alcohol] results in increased abundance of [Particulate Matter co-treated with Polycyclic Aromatic Hydrocarbons]] which results in decreased expression of LAMTOR4 mRNA (PMID 29432896)
- [[Gasoline co-treated with isobutyl alcohol] results in increased abundance of [Particulate Matter co-treated with Polycyclic Aromatic Hydrocarbons]] which results in decreased expression of LBH mRNA (PMID 29432896)
- [[Gasoline co-treated with isobutyl alcohol] results in increased abundance of [Particulate Matter co-treated with Polycyclic Aromatic Hydrocarbons]] which results in decreased expression of LDLR mRNA (PMID 29432896)
- [[Gasoline co-treated with isobutyl alcohol] results in increased abundance of [Particulate Matter co-treated with Polycyclic Aromatic Hydrocarbons]] which results in decreased expression of LGALS1 mRNA (PMID 29432896)
- [[Gasoline co-treated with isobutyl alcohol] results in increased abundance of [Particulate Matter co-treated with Polycyclic Aromatic Hydrocarbons]] which results in increased expression of LIMA1 mRNA (PMID 29432896)
- [[Gasoline co-treated with isobutyl alcohol] results in increased abundance of [Particulate Matter co-treated with Polycyclic Aromatic Hydrocarbons]] which results in increased expression of LITAF mRNA (PMID 29432896)
- [[Gasoline co-treated with isobutyl alcohol] results in increased abundance of [Particulate Matter co-treated with Polycyclic Aromatic Hydrocarbons]] which results in decreased expression of LIX1L mRNA (PMID 29432896)
- [[Gasoline co-treated with isobutyl alcohol] results in increased abundance of [Particulate Matter co-treated with Polycyclic Aromatic Hydrocarbons]] which results in decreased expression of LMOD3 mRNA (PMID 29432896)
- [[Gasoline co-treated with isobutyl alcohol] results in increased abundance of [Particulate Matter co-treated with Polycyclic Aromatic Hydrocarbons]] which results in decreased expression of LPIN1 mRNA (PMID 29432896)
- [[Gasoline co-treated with isobutyl alcohol] results in increased abundance of [Particulate Matter co-treated with Polycyclic Aromatic Hydrocarbons]] which results in decreased expression of LRRC20 mRNA (PMID 29432896)
- [[Gasoline co-treated with isobutyl alcohol] results in increased abundance of [Particulate Matter co-treated with Polycyclic Aromatic Hydrocarbons]] which results in decreased expression of LUZP1 mRNA (PMID 29432896)
- [[Gasoline co-treated with isobutyl alcohol] results in increased abundance of [Particulate Matter co-treated with Polycyclic Aromatic Hydrocarbons]] which results in decreased expression of LYRM2 mRNA (PMID 29432896)
- [[Gasoline co-treated with isobutyl alcohol] results in increased abundance of [Particulate Matter co-treated with Polycyclic Aromatic Hydrocarbons]] which results in decreased expression of MANF mRNA (PMID 29432896)
- [[Gasoline co-treated with isobutyl alcohol] results in increased abundance of [Particulate Matter co-treated with Polycyclic Aromatic Hydrocarbons]] which results in increased expression of MAP7D1 mRNA (PMID 29432896)
- [[Gasoline co-treated with isobutyl alcohol] results in increased abundance of [Particulate Matter co-treated with Polycyclic Aromatic Hydrocarbons]] which results in decreased expression of MAT2B mRNA (PMID 29432896)
- [[Gasoline co-treated with isobutyl alcohol] results in increased abundance of [Particulate Matter co-treated with Polycyclic Aromatic Hydrocarbons]] which results in increased expression of MBTPS1 mRNA (PMID 29432896)
- [[Gasoline co-treated with isobutyl alcohol] results in increased abundance of [Particulate Matter co-treated with Polycyclic Aromatic Hydrocarbons]] which results in decreased expression of MCM7 mRNA (PMID 29432896)
- [[Gasoline co-treated with isobutyl alcohol] results in increased abundance of [Particulate Matter co-treated with Polycyclic Aromatic Hydrocarbons]] which results in decreased expression of MED7 mRNA (PMID 29432896)
- [[Gasoline co-treated with isobutyl alcohol] results in increased abundance of [Particulate Matter co-treated with Polycyclic Aromatic Hydrocarbons]] which results in decreased expression of MGARP mRNA (PMID 29432896)
- [[Gasoline co-treated with isobutyl alcohol] results in increased abundance of [Particulate Matter co-treated with Polycyclic Aromatic Hydrocarbons]] which results in decreased expression of MGAT2 mRNA (PMID 29432896)
- [[Gasoline co-treated with isobutyl alcohol] results in increased abundance of [Particulate Matter co-treated with Polycyclic Aromatic Hydrocarbons]] which results in decreased expression of MLKL mRNA (PMID 29432896)
- [[Gasoline co-treated with isobutyl alcohol] results in increased abundance of [Particulate Matter co-treated with Polycyclic Aromatic Hydrocarbons]] which results in decreased expression of MMACHC mRNA (PMID 29432896)
- [[Gasoline co-treated with isobutyl alcohol] results in increased abundance of [Particulate Matter co-treated with Polycyclic Aromatic Hydrocarbons]] which results in increased expression of MMS19 mRNA (PMID 29432896)
- [[Gasoline co-treated with isobutyl alcohol] results in increased abundance of [Particulate Matter co-treated with Polycyclic Aromatic Hydrocarbons]] which results in decreased expression of MPDZ mRNA (PMID 29432896)
- [[Gasoline co-treated with isobutyl alcohol] results in increased abundance of [Particulate Matter co-treated with Polycyclic Aromatic Hydrocarbons]] which results in increased expression of MPZL2 mRNA (PMID 29432896)
